Caption: Major signaling pathways in PMA-activated neutrophils. PMA crosses the cell membrane and activates PKC isoforms (α, βI, βII, δ) which translocate to the cell membrane while some PKC β isoforms are already there. PKC δ phosphorylates MARCKS which activates the PI3K pathway allowing the phosphorylation of PIP2 to PIP3. PIP3, in turn, binds to PH domains such as the one found in Akt. PTEN regulates the outcome of PI3K by dephosphorylating PIP3 to PIP2. PIP2 is converted to DAG and IP3 by phospholipase C (PLC), leading to Ca2+ release by IP3 and further PKC activation by DAG. PKC also activates the MAPK pathway. PKC, MEK1/2 and p38 phosphorylate the cytosolic components of NADPH oxidase (p47phox, p67phox and p40phox) which translocate to membranes assembling the NADPH oxidase complex in the plasma membrane and specific granules, enabling ROS formation. Hydrogen peroxide (H2O2) activates and dissociates a complex formed by granule proteins, namely myeloperoxidase (MPO), neutrophil elastase (NE), azurocidin (AZU), cathepsin G (CG), lactoferrin (LTF), proteinase 3 (PR3) and lysozyme (LYZ). NE dissociation degrades F-actin allowing the translocation of NE to the nucleus to degrade histones. Moreover, PIP3 activates PKC ζ, which in turn, activates PAD4, causing the citrullination of histones. Akt, PAD4 and p38 activate NF-κB, releasing IL-1β coordinated with the gasdermin D cleavage by NE, allowing the release of NETs. See more details in the .
Paper: Neutrophil Activated by the Famous and Potent PMA (Phorbol Myristate Acetate). Hylane Luiz Damascena, et al. Cells. 2022 Sep;11(18):2889. PMC9496763, F2
Pathway figure: Neutrophil Activated by the Famous and Potent PMA (Phorbol Myristate Acetate)
